TMEM185B (Homo sapiens): relations recorded in Comparative Toxicogenomics Database
Pathway Commons computed the links between genes from records about chemicals. Many just mean that two genes share a chemical or a treatment in the cited papers.

TMEM185B has its expression controlled by NOG [PMID 27188386].
TMEM185B is affected by (S)-colchicine [PMID 24211769]; 17beta-estradiol [PMID 31614463]; CGP 52608 [PMID 28238834]; adenine [PMID 24211769]; aflatoxin B1 [PMID 20106945]; all-trans-retinoic acid [PMID 33167477]; avobenzone [PMID 31016361]; benzo[a]pyrene [PMID 20106945, 21632981, 32234424]; cisplatin [PMID 24211769]; cobalt dichloride [PMID 19320972]; cyclosporin A [PMID 20106945, 21632981]; dorsomorphin [PMID 27188386]; doxorubicin [PMID 29803840]; ethyl methanesulfonate [PMID 23649840, 24211769]; etoposide [PMID 24211769]; hydrogen peroxide [PMID 20044591]; hydroxyurea [PMID 24211769]; methyl methanesulfonate [PMID 23649840, 24211769]; mitomycin C [PMID 24211769]; nickel atom [PMID 24768652, 25583101]; paracetamol [PMID 22230336]; phenylmercury acetate [PMID 26272509, 27188386]; trichostatin A [PMID 28542535]; urethane [PMID 28818685]; valproic acid [PMID 25979313, 26272509, 29154799].
TMEM185B is in a complex with RORA.